EC 7.4.2.10: ABC-type glutathione transporter

Other names: glutathione ABC transporter; glutathione transporting ATPase
Class: Translocases (EC 7.-.-.-) > Catalysing the translocation amino acids and peptides (EC 7.4.-.-) > Linked to the hydrolysis of a nucleoside triphosphate (EC 7.4.2.-)
Reaction catalysed:
- glutathione(out) + ATP + H2O = glutathione(in) + ADP + phosphate + H(+)
Rhea reactions: glutathione(out) + ATP + H2O = glutathione(in) + ADP + phosphate + H(+) (RHEA:29791)
Comments:
- A prokaryotic ATP-binding cassette (ABC) type transporter, characterized by the presence of two similar ATP-binding domains/proteins and two integral membrane domains/proteins.
- The enzyme from the bacterium Escherichia coli is a heterotrimeric complex that interacts with an extracytoplasmic substrate binding protein to mediate the uptake of glutathione.

Swiss-Prot proteins (16 in 16 organisms):
- Escherichia coli (strain K12): gsiA (P75796)
- Escherichia coli (strain UTI89 / UPEC): gsiA (Q1RE96)
- Escherichia coli O157:H7: gsiA (Q8X6W1)
- Escherichia coli O1:K1 / APEC: gsiA (A1A967)
- Escherichia coli O6:H1 (strain CFT073 / ATCC 700928 / UPEC): gsiA (Q8FJL0)
- Escherichia coli O6:K15:H31 (strain 536 / UPEC): gsiA (Q0TJM0)
- Pectobacterium atrosepticum (strain SCRI 1043 / ATCC BAA-672) (Erwinia carotovora subsp. atroseptica): gsiA (Q6D3A9)
- Salmonella choleraesuis (strain SC-B67): gsiA (Q57RB2)
- Salmonella paratyphi A (strain ATCC 9150 / SARB42): gsiA (Q5PGP3)
- Salmonella typhi: gsiA (Q8Z864)
- Salmonella typhimurium (strain LT2 / SGSC1412 / ATCC 700720): gsiA (Q8ZQM4)
- Shigella boydii serotype 4 (strain Sb227): gsiA (Q323W5)
- Shigella dysenteriae serotype 1 (strain Sd197): gsiA (Q32IB5)
- Shigella flexneri: gsiA (Q83LT3)
- Shigella flexneri serotype 5b (strain 8401): gsiA (Q0T6D3)
- Shigella sonnei (strain Ss046): gsiA (Q3Z3V4)
